(R)-pantothenate biosynthesis in Listeria monocytogenes serotype 4b (strain CLIP80459)

Class: Cofactor biosynthesis

Sub-pathway: (R)-pantoate from 3-methyl-2-oxobutanoate
Step 1 of 2: 3-methyl-2-oxobutanoate hydroxymethyltransferase, gene panB (Lm4b_01919), UniProt C1KWK2, EC 2.1.2.11
  (6R)-5,10-methylene-5,6,7,8-tetrahydrofolate + 3-methyl-2-oxobutanoate + H2O = 2-dehydropantoate + (6S)-5,6,7,8-tetrahydrofolate [RHEA:11824]
  Cofactors: Mg(2+)
  Location: Cytoplasm
  Evidence for the pathway: by sequence model

Sub-pathway: beta-alanine from L-aspartate
Step 1 of 1: Aspartate 1-decarboxylase, gene panD (Lm4b_01917), UniProt C1KWK0, EC 4.1.1.11
  L-aspartate + H(+) = beta-alanine + CO2 [RHEA:19497]
  Cofactors: pyruvate
  Location: Cytoplasm
  Evidence for the pathway: by sequence model

Sub-pathway: (R)-pantothenate from (R)-pantoate and beta-alanine
Step 1 of 1: Pantothenate synthetase, gene panC (Lm4b_01918), UniProt C1KWK1, EC 6.3.2.1
  (R)-pantoate + beta-alanine + ATP = (R)-pantothenate + AMP + diphosphate + H(+) [RHEA:10912]
  Location: Cytoplasm
  Function: Catalyzes the condensation of pantoate with beta-alanine in an ATP-dependent reaction via a pantoyl-adenylate intermediate.
  Evidence for the pathway: by sequence model
